Pathway: pyridoxal 5'-phosphate salvage
Organism: Acinetobacter baumannii (strain ACICU)

Class: Cofactor metabolism

Sub-pathway: pyridoxal 5'-phosphate from pyridoxamine 5'-phosphate
Step 1 of 1: Pyridoxine/pyridoxamine 5'-phosphate oxidase, gene pdxH (ACICU_03516), UniProt B2I1H7, EC 1.4.3.5
  pyridoxamine 5'-phosphate + O2 + H2O = pyridoxal 5'-phosphate + H2O2 + NH4(+) [RHEA:15817]
  pyridoxine 5'-phosphate + O2 = pyridoxal 5'-phosphate + H2O2 [RHEA:15149]
  Cofactors: FMN
  Function: Catalyzes the oxidation of either pyridoxine 5'-phosphate (PNP) or pyridoxamine 5'-phosphate (PMP) into pyridoxal 5'-phosphate (PLP).
  Evidence for the pathway: by sequence model

Sub-pathway: pyridoxal 5'-phosphate from pyridoxine 5'-phosphate
Step 1 of 1: Pyridoxine/pyridoxamine 5'-phosphate oxidase, gene pdxH (ACICU_03516), UniProt B2I1H7, EC 1.4.3.5
  pyridoxamine 5'-phosphate + O2 + H2O = pyridoxal 5'-phosphate + H2O2 + NH4(+) [RHEA:15817]
  pyridoxine 5'-phosphate + O2 = pyridoxal 5'-phosphate + H2O2 [RHEA:15149]
  Cofactors: FMN
  Evidence for the pathway: by sequence model
